Organism: Homo sapiens
Type: enzyme
EC: 2.7.12.1
Location: Nucleus
General function: Involved in protein kinase activity
Specific function: Dual-specificity kinase which possesses both serine/ threonine and tyrosine kinase activities. Enhances the transcriptional activity of TCF1/HNF1A and FOXO1. Inhibits epithelial cell migration. Mediates colon carcinoma cell survival in mitogen-poor environments
Domains: Pkinase (PF00069)

Associated metabolites
Adenosine triphosphate; ADP

Gene Ontology
Function: protein serine/threonine kinase activity; protein kinase activity; catalytic activity; binding; transferase activity; transferase activity, transferring phosphorus-containing groups; kinase activity; atp binding; adenyl ribonucleotide binding; adenyl nucleotide binding; purine nucleoside binding; nucleoside binding
Process: metabolic process; cellular metabolic process; phosphorus metabolic process; phosphate metabolic process; phosphorylation; protein amino acid phosphorylation

References
PMID 15489334, PMID 19608861, PMID 18669648, PMID 19369195, PMID 18088087, PMID 18083107, PMID 18220336, PMID 15057824, PMID 17389395, PMID 17344846, PMID 9918863, PMID 10910078, PMID 11980910, PMID 14500717, PMID 14593110

Protein: Dual specificity tyrosine-phosphorylation-regulated kinase 1B (gene DYRK1B, UniProt Q9Y463, HMDBP01233, locus 19q12-q13.1); also called Minibrain-related kinase, Mirk protein kinase